Equation: a long-chain fatty acid + L-cysteinyl-[protein] + ATP = an S-(long-chain fatty acyl)-L-cysteinyl-[protein] + AMP + diphosphate
Left side:
- a long-chain fatty acid [long-chain fatty acid anion]: CHEBI:57560; formula CO2R, charge -1; SMILES *C(=O)[O-]
- L-cysteinyl-[protein]: GENERIC:10131; reactive part L-cysteine residue (CHEBI:29950)
- ATP [ATP(4−)]: CHEBI:30616; formula C10H12N5O13P3, charge -4; SMILES Nc1ncnc2c1ncn2[C@@H]1O[C@H](COP(=O)([O-])OP(=O)([O-])OP(=O)([O-])[O-])[C@@H](O)[C@H]1O
Right side:
- an S-(long-chain fatty acyl)-L-cysteinyl-[protein]: GENERIC:12762; reactive part S-(long-chain fatty acyl)-L-cysteine residue (CHEBI:133479)
- AMP [adenosine 5'-monophosphate(2−)]: CHEBI:456215; formula C10H12N5O7P, charge -2; SMILES Nc1ncnc2c1ncn2[C@@H]1O[C@H](COP(=O)([O-])[O-])[C@@H](O)[C@H]1O
- diphosphate [diphosphate(3−)]: CHEBI:33019; formula HO7P2, charge -3; SMILES O=P([O-])([O-])OP(=O)([O-])O
Reaction SMILES (left to right): *C(=O)[O-].*N[C@@H](CS)C(*)=O.NC1=NC=NC2=C1N=CN2[C@@H]1O[C@H](COP(=O)([O-])OP(=O)([O-])OP(=O)([O-])[O-])[C@@H](O)[C@H]1O>>*N[C@@H](CSC(*)=O)C(*)=O.NC1=NC=NC2=C1N=CN2[C@@H]1O[C@H](COP(=O)([O-])[O-])[C@@H](O)[C@H]1O.O=P([O-])([O-])OP(=O)([O-])O
Status: approved, chemically balanced.

Enzymes curated in Swiss-Prot (4 proteins, 4 organisms):
- Aliivibrio fischeri (Vibrio fischeri): luxE (P24272; by similarity)
- Photobacterium leiognathi: luxE (P29334)
- Photorhabdus luminescens (Xenorhabdus luminescens): luxE (P19842)
- Vibrio harveyi (Beneckea harveyi): luxE (P14286)

Literature: PMID:8941351, PMID:2023262, PMID:3968067, PMID:7085612

Enzyme classification: EC 6.2.1.19, long-chain-fatty-acid--protein ligase
Gene Ontology function: GO:0047474 long-chain fatty acid--protein ligase activity
Cross-references: MetaCyc 6.2.1.19-RXN; KEGG R01407
Rhea entry RHEA:20101.
